MLL4
Homo sapiens, TRRUST v2

Content: regulatory links found by sentence-based text mining and checked by hand

Targets, direction not stated (1):
- MT-CO1 (mitochondrially encoded cytochrome c oxidase I): PMID 19570036
